Factor Va-Xa
Type: complex
Organism: Homo sapiens
Identifier: SIGNOR-C318
Members: F10, F5

Curated causal relations that act on it:
F10 (Coagulation factor X) is a component of Factor Va-Xa (complex).
  Evidence (PMID 2026608; in vitro): The binding of factor Xa to factor Va in the presence of Ca2+ ions and phospholipid is fundamental for the activation of prothrombin to thrombin.  Regardless of which protein was labeled, a factor Xa-Va complex (s20,w = 9.8) was formed. The interaction is specific and reversible. I

F5 (Coagulation factor V) is a component of Factor Va-Xa (complex).
  Evidence (PMID 2026608; in vitro): The binding of factor Xa to factor Va in the presence of Ca2+ ions and phospholipid is fundamental for the activation of prothrombin to thrombin.  Regardless of which protein was labeled, a factor Xa-Va complex (s20,w = 9.8) was formed. The interaction is specific and reversible. I